N4x-N4y:*-Z:C8y+C8y-C8y+C8y; N4x-N4y:*-Z:C8y+C8y-C8y+C8y
KEGG reaction class RC01012 (atom-type changes at the reaction centre, the different atoms and the matched atoms)

Substrate-product pairs
  Heme / Protoporphyrin
  Siroheme / Sirohydrochlorin
  Chlorophyllide / Pheophorbide a
  Protoporphyrin / Magnesium protoporphyrin
  Chlorophyll a / Pheophytin a
  Coproporphyrin III / Fe-coproporphyrin III
  Sirohydrochlorin / Cobalt-sirohydrochlorin
  Sirohydrochlorin / Nickel-sirohydrochlorin

Reactions
  Protoporphyrin + Fe2+ <=> Heme + 2 H+ (R00310)
  Siroheme + 2 H+ <=> Fe2+ + Sirohydrochlorin (R02864)
  ATP + Protoporphyrin + Magnesium cation + H2O <=> ADP + Orthophosphate + Magnesium protoporphyrin + 2 H+ (R03877)
  Sirohydrochlorin + Cobalt ion <=> Cobalt-sirohydrochlorin + 2 H+ (R05807)
  Chlorophyll a + 2 H+ <=> Pheophytin a + Magnesium cation (R08584)
  Chlorophyllide + 2 H+ <=> Pheophorbide a + Magnesium cation (R09033)
  Fe-coproporphyrin III + 2 H+ <=> Coproporphyrin III + Fe2+ (R11329)
  Sirohydrochlorin + Nickel(2+) <=> Nickel-sirohydrochlorin + 2 H+ (R11626)

Pathways
  Porphyrin and chlorophyll metabolism (rn00860)
  Metabolic pathways (rn01100)
  Biosynthesis of secondary metabolites (rn01110)
  Microbial metabolism in diverse environments (rn01120)
  Biosynthesis of cofactors (rn01240)

Orthologs
  protoporphyrin/coproporphyrin ferrochelatase [EC:4.99.1.1 4.99.1.9] (K01772)
  sirohydrochlorin cobaltochelatase [EC:4.99.1.3] (K02190)
  uroporphyrin-III C-methyltransferase / precorrin-2 dehydrogenase / sirohydrochlorin ferrochelatase [EC:2.1.1.107 1.3.1.76 4.99.1.4] (K02302)
  precorrin-2 dehydrogenase / sirohydrochlorin ferrochelatase [EC:1.3.1.76 4.99.1.4] (K02304)
  magnesium chelatase subunit H [EC:6.6.1.1] (K03403)
  magnesium chelatase subunit D [EC:6.6.1.1] (K03404)
  magnesium chelatase subunit I [EC:6.6.1.1] (K03405)
  sirohydrochlorin ferrochelatase [EC:4.99.1.4] (K03794)
  sirohydrochlorin cobaltochelatase [EC:4.99.1.3] (K03795)
  sirohydrochlorin cobalto/nickelchelatase [EC:4.99.1.3 4.99.1.11] (K22011)
  magnesium dechelatase [EC:4.99.1.10] (K22013)
